bZIP transcription factor complex, Cebpb-Cebpb
Organism: Rattus norvegicus
Complex Portal accession: CPX-63
Also called: C/EBPbeta complex
Assembly: Homodimer

Transcription factor complex which binds to a specific DNA consensus sequence to regulate transcription. The DNA recognition sequence depends on the composition of the bZIP dimer with the complex either binding to the preferred region of one of the partners or to a novel bZIP cognate site. This complex regulates the expression of genes involved in immune and inflammatory responses, binding to the regulatory regions of several acute-phase and cytokines genes and probably playing a role in the regulation of acute-phase reaction, inflammation and hemopoiesis.

Properties: Dimerization is mediated by the basic leucine-zipper (bZIP) 60-80 amino acid domain, consisting of a highly conserved DNA binding basic region and a more diversified leucine zipper dimerization region. The latter domain adopts an alpha helical structure where leucine, or leucine-like, side chains line up on the same side of the helix and interact with the alpha helix of the leucine zipper of the other family member to enable dimer formation. DNA binding specificity appears to be linked to low-affinity binding sites which guide transcription factors to their cognate target sites.

Gene Ontology: C/EBP complex (GO:1990647); RNA polymerase II transcription regulatory region sequence-specific DNA binding (GO:0000977); DNA-binding transcription factor activity, RNA polymerase II-specific (GO:0000981); nucleus (GO:0005634); regulation of transcription by RNA polymerase II (GO:0006357)

Components:
Cebpb (CCAAT/enhancer-binding protein beta, UniProt P21272), 2 copies

Evidence: biological system reconstruction evidence based on orthology evidence used in manual assertion (ECO:0005544)
References: PMID 23850759, PMID 8657121